# TAF15
Organism: Homo sapiens
Identifier: Q92804
Protein name: TATA-binding protein-associated factor 2N

Regulation collected from pathway and interaction resources:
PRMT1 (Protein arginine N-methyltransferase 1) activates TAF15 [HINT, SIGNOR, dbPTM; PMID 12183049, 33961781, 19124016, 15782174]
TAF1 (Transcription initiation factor TFIID subunit 1) acts on TAF15 [HPRD, PhosphoPoint, SPIKE; PMID 8663456, 9488465, 16713569]
ATM (Serine-protein kinase ATM) acts on TAF15 [SPIKE; PMID 17525332]
ATR (Serine/threonine-protein kinase ATR) acts on TAF15 [SPIKE; PMID 18077418]
E2F4 (Transcription factor E2F4) regulates transcription of TAF15 [HTRIdb, JASPAR, PAZAR, DoRothEA confidence C; PMID 17531812]
Methylation at Arg206 by PRMT1 [dbPTM; PMID 15782174, 19124016]
Binding partners, no direction known: FUS [HINT, IntAct, Lit-BM-17; PMID 23975937, 27460707, 35271311, 21988832]; SAFB [HPRD, Lit-BM-17; PMID 15066997]

Intercellular roles and location: intracellular